ROS regulation of RAS and vulva development in Caenorhabditis elegans
ROS regulation of RAS and vulva development in Caenorhabditis elegans. Maximilian Kramer-Drauberg, et al. PLoS Genet. 2020 Jun;16(6):e1008838. PMC7319342, F7

Cytoplasmic hydrogen peroxide inhibits vulva development by acting directly on LET-60ras, via oxidation of C118. The state of oxidation of C118 is affecting vulva formation independently from MPK-1 phosphorylation via an as yet uncharacterized pathway. The source of hydrogen peroxide is SOD-1 and is either converted from cytoplasmic superoxide or superoxide that exits the mitochondria in the absence of the mitochondrial superoxide dismutase SOD-2. SOD-2-dependent hydrogen peroxide produced in the mitochondria can also participate in the SOD-1-dependent cytoplasmic pool. Cytoplasmic superoxide inhibits vulval development by acting downstream of LIN-1, via an unknown target. The NADPH oxidases BLI-3 and DUOX-2 promote vulva development by an independent pathway. This pathway is ROS-dependent as the NADPH oxidases are activated by CED-10Rac, which is inhibited by ROS via C18, however, the source and nature of this ROS are not known. The targets of NADPH oxidase-produced ROS have not been identified. It is also not known whether for vulva development NADPH oxidases act at the plasma membrane and produce ROS extracellularly, or whether they act at the ER membrane and produce ROS in the ER. All pathways are depicted as acting in the same cell although it is possible that the different signalling pathways act in different cell types and could thereby participate in intercellular communication during vulva development.

Automatic matches of the figure's words to Caenorhabditis elegans gene names (unchecked): bli-3, duox-2, ced-10, sod-1, isp-1, nuo-6, sod-2, mpk-1, lin-1
Automatic matches of the figure's words to Homo sapiens gene names (unchecked): DUOX2, SOD1, SOD2
